MNXR104764: Thiol:disulfide reductase (DsbC)

Reaction: Protein disulfide isomerase II (reduced) (MNXM12772) [side 1] + Fused thiol:disulfide interchange protein (oxidized) (MNXM97001) [side 2] = Fused thiol:disulfide interchange protein (reduced) (MNXM8620) [side 2] + Protein disulfide isomerase II (oxidized) (MNXM97006) [side 1]
Not balanced or not checked. Transport between compartments.
Compounds:
- Protein disulfide isomerase II (reduced) (MNXM12772; biggM:dsbcrd), H4*, charge 0, SMILES [H][*]([H])([H])[H]
- Fused thiol:disulfide interchange protein (oxidized) (MNXM97001; biggM:dsbdox), H4*, charge 0, SMILES [H][*]([H])([H])[H]
- Fused thiol:disulfide interchange protein (reduced) (MNXM8620; biggM:dsbdrd), H4*, charge 0, SMILES [H][*]([H])([H])[H]
- Protein disulfide isomerase II (oxidized) (MNXM97006; biggM:dsbcox), H4*, charge 0, SMILES [H][*]([H])([H])[H]

The same reaction in each source database:
- BiGG TDSR1 (Thiol:disulfide reductase (DsbC)): Fused thiol:disulfide interchange protein (oxidized) [cytosol] + Protein disulfide isomerase II (reduced) [periplasm] = Fused thiol:disulfide interchange protein (reduced) [cytosol] + Protein disulfide isomerase II (oxidized) [periplasm]
- ModelSEED rxn09292 (thiol:disulfide reductase (DsbC); TDSR1): protein disulfide isomerase II (oxidized) [inside] + fused thiol:disulfide interchange protein (reduced) [outside] = protein disulfide isomerase II (reduced) [inside] + fused thiol:disulfide interchange protein (oxidized) [outside]
